A compound

Properties
Formula: C5H6O3
Exact mass: 114.0317
Mol weight: 114.10

Reactions
this compound + H2O <=> 4-Hydroxy-2-oxopentanoate (R02601, EC 4.2.1.80)
gamma-Oxalocrotonate <=> this compound + CO2 (R02602, EC 4.1.1.77)
this compound + Succinate <=> 2-Hydroxy-6-oxonona-2,4-diene-1,9-dioate + H2O (R02603, EC 3.7.1.14)
this compound + Formate <=> 2-Hydroxymuconate semialdehyde + H2O (R02604, EC 3.7.1.9)
2-Amino-4-chloro-4-pentenoic acid + H2O <=> this compound + Cl- + Ammonia (R02605, EC 4.5.1.4)
2-Hydroxy-6-oxo-6-phenylhexa-2,4-dienoate + H2O <=> Benzoate + this compound (R02606, EC 3.7.1.8)
this compound + Acetate <=> 2-Hydroxy-6-keto-2,4-heptadienoate + H2O (R05138, EC 3.7.1.25)
2-Hydroxy-6-oxo-6-(4'-chlorophenyl)-hexa-2,4-dienoate + H2O <=> 4-Chlorobenzoate + this compound (R05359, EC 3.7.1.8)
2-Hydroxy-6-oxo-6-(2-hydroxyphenyl)-hexa-2,4-dienoate + H2O <=> Salicylate + this compound (R05360, EC 3.7.1.-)
2-Hydroxy-6-oxoocta-2,4,7-trienoate + H2O <=> this compound + Acrylic acid (R05362, EC 3.7.1.9)
2-Hydroxy-6-oxo-7-methylocta-2,4-dienoate + H2O <=> 2-Methylpropanoate + this compound (R05364, EC 3.7.1.-)
2-Hydroxy-6-oxo-(2'-aminophenyl)-hexa-2,4-dienoate + H2O <=> this compound + Anthranilate (R05365, EC 3.7.1.13)
2-Hydroxy-6-oxo-octa-2,4-dienoate + H2O <=> this compound + Propanoate (R05366, EC 3.7.1.-)
2-Hydroxy-6-ketononatrienedioate + H2O <=> this compound + Fumarate (R06789, EC 3.7.1.14)
2-Hydroxy-6-oxo-6-(2-carboxyphenyl)-hexa-2,4-dienoate + H2O <=> Phthalate + this compound (R07802, EC 3.7.1.-)

Pathways
Phenylalanine metabolism (map00360)
Benzoate degradation (map00362)
Dioxin degradation (map00621)
Xylene degradation (map00622)
Ethylbenzene degradation (map00642)
Styrene degradation (map00643)
Metabolic pathways (map01100)
Microbial metabolism in diverse environments (map01120)
Degradation of aromatic compounds (map01220)

Modules
Cumate degradation, p-cumate => this compound + 2-methylpropanoate (M00539)
Biphenyl degradation, biphenyl => this compound + benzoate (M00543)
Carbazole degradation, carbazole => this compound + anthranilate (M00544)
Trans-cinnamate degradation, trans-cinnamate => acetyl-CoA (M00545)
Catechol meta-cleavage, catechol => acetyl-CoA / 4-methylcatechol => propanoyl-CoA (M00569)

Name of this compound: 2-Hydroxy-2,4-pentadienoate
KEGG compound C00596
Also called: cis-2-Hydroxypenta-2,4-dienoate; Oxopent-4-enoate; 2-Oxopent-4-enoate; 2-Hydroxypenta-2,4-dienoate

Cross-references
CAS: 159694-16-3
PubChem: 3873
ChEBI: 1113 11641 37319
NIKKAJI: J2.142.292D
